A KEGG ortholog group

[Diseases]
Focal segmental glomerulosclerosis (H00626)
Renal coloboma syndrome (H01026)

[Functional classification]
KEGG Orthology (KO) > Brite Hierarchies > Protein families: genetic information processing > Transcription factors
KEGG Orthology (KO) > Brite Hierarchies > Protein families: genetic information processing > Membrane trafficking
KEGG Orthology (KO) > Brite Hierarchies > Protein families: genetic information processing > Chromosome and associated proteins
Transcription factors > Eukaryotic type > Helix-turn-helix > Homeo domain Paired-related
Membrane trafficking > Autophagy > Chaperone mediated autophagy (CMA) > Selective cargos
Chromosome and associated proteins > Eukaryotic type > Centrosome formation proteins > Other centrosome associated proteins

This ortholog is paired box protein 2.
KEGG ortholog K15608
Symbol: PAX2

[Genes in model organisms]
Homo sapiens (human): PAX2
Mus musculus (house mouse): Pax2
Drosophila melanogaster (fruit fly): sv
Caenorhabditis elegans (nematode): egl-38, pax-2
Rattus norvegicus (rat): Pax2
Danio rerio (zebrafish): pax2a, pax2b

[References]
Eccles MR et al. Expression of the PAX2 gene in human fetal kidney and Wilms' tumor. Cell Growth Differ 3:279-89 (1992) PMID:1378753
Lang D et al. PAX genes: roles in development, pathophysiology, and cancer. Biochem Pharmacol 73:1-14 (2007) doi:10.1016/j.bcp.2006.06.024
